Cd34 (MGI:MGI:88329)
Organism: Mus musculus
Type: Gene Ontology causal activity model

Annotated activities:
- Cd34 acts causally upstream of or within leukocyte migration (occurs in spleen; results in movement of leukocyte) [PMID 15701716]
- Cd34 acts causally upstream of or within leukocyte migration (occurs in bone marrow; results in movement of leukocyte) [PMID 15701716]
- Cd34 has sulfate binding [PMID 14597732]
Other statements:
- Cd34 (located in cell periphery) [PMID 21464233]
- Cd34 (located in cell surface) [PMID 9324354]
- Cd34 (located in cytoplasm (part of endothelial cell; part of lung)) [PMID 17717145]
- Cd34 (located in external side of plasma membrane (part of blood; part of blood cell)) [PMID 10943842]
- Cd34 (located in external side of plasma membrane (part of liver; part of blood cell)) [PMID 10943842]
- Cd34 (located in external side of plasma membrane (part of testis; part of stromal cell)) [PMID 17882221]
- Cd34 (located in external side of plasma membrane) [PMID 19360001]
- Cd34 (located in extracellular region) [PMID 14597732]
- Cd34 (located in membrane (part of endothelial cell; part of lung)) [PMID 17717145]